Reaction class: C1b-C2x:*-*:C1y+C4a-C2y+C1x; C1y-C2y:*-*:C1b+C1y+C2y-C2x+C1y+C2y; C4a-C1x:*-*:C1b+O4a-C2x+O7x; C7a-C7x:O7a+*-*+O7x:C2y+O6a-C2y+O6a; O4a-O7x:*-C7x:C4a-C1x
KEGG reaction class RC02194 (atom-type changes at the reaction centre, the different atoms and the matched atoms)

## Substrate-product pairs
- Secologanin / Gentiopicrin

## Reactions
- Secologanin <=> Gentiopicrin (R08500)

## Pathways
- Monoterpenoid biosynthesis (rn00902)
- Biosynthesis of secondary metabolites (rn01110)
